Gene cluster studied by experiment.
Organism: Bacteroides thetaiotaomicron
Genome: AE015928.1, 5185604-5202908
Loci: BT_3983-BT_3993
Evidence: microarray, enzyme activity assay, strcutural analysis, clone and expression
PMID: 16968696+32060313

Genes in order:

BT_3983, 1-3408 (+): transporter, TC 1.B.14.6.13
BT_3984, 3425-5038 (+): transporter, TC 8.A.46.2.2
BT_3985, 5063-6139 (+): CAZyme, GH0
BT_3986, 6148-7302 (+)
BT_3987, 7336-8766 (+)
BT_3988, 8797-10131 (+)
BT_3989, 10401-10835 (-)
BT_3990, 11030-13297 (-): CAZyme, GH92
BT_3991, 13395-15671 (-): CAZyme, GH92
BT_3992, 15703-16632 (-): signal transduction protein, FecR
BT_3993, 16751-17305 (-): transcription factor, GerE

Name of this entry: arabinan,xylan,levan,pectin,rhamnogalacturonan degradation locus of Bacteroides thetaiotaomicron (PUL0353).